Organism: Schizosaccharomyces pombe (strain 972 / ATCC 24843) (Fission yeast)

Member: Squalene epoxidase erg1, gene erg1, UniProt Q9C1W3, EC 1.14.14.17
  squalene + reduced [NADPH--hemoprotein reductase] + O2 => (S)-2,3-epoxysqualene + oxidized [NADPH--hemoprotein reductase] + H2O + H(+) [RHEA:25282] PMID:33223513
  Cofactors: FAD
  Regulation: Activity is blocked by the allylamine class antifungal terbinafine.
  Location: Microsome membrane; Multi-pass membrane protein. Endoplasmic reticulum membrane; Multi-pass membrane protein. Vacuole membrane; Multi-pass membrane protein
  Evidence for the pathway: experimental (PMID:33223513)
Member: Lanosterol 14-alpha demethylase erg11, gene erg11, UniProt Q09736, EC 1.14.14.154
  a 14alpha-methyl steroid + 3 reduced [NADPH--hemoprotein reductase] + 3 O2 => a Delta(14) steroid + formate + 3 oxidized [NADPH--hemoprotein reductase] + 4 H2O + 4 H(+) [RHEA:54028] PMID:27585850
  a 14alpha-methyl steroid + reduced [NADPH--hemoprotein reductase] + O2 => a 14alpha-hydroxymethyl steroid + oxidized [NADPH--hemoprotein reductase] + H2O + H(+) [RHEA:68060]
  a 14alpha-hydroxymethyl steroid + reduced [NADPH--hemoprotein reductase] + O2 => a 14alpha-formyl steroid + oxidized [NADPH--hemoprotein reductase] + 2 H2O + H(+) [RHEA:68064]
  a 14alpha-formyl steroid + reduced [NADPH--hemoprotein reductase] + O2 => a Delta(14) steroid + formate + oxidized [NADPH--hemoprotein reductase] + H2O + 2 H(+) [RHEA:68068]
  lanosterol + 3 reduced [NADPH--hemoprotein reductase] + 3 O2 => 4,4-dimethyl-5alpha-cholesta-8,14,24-trien-3beta-ol + formate + 3 oxidized [NADPH--hemoprotein reductase] + 4 H2O + 4 H(+) [RHEA:25286]
  lanosterol + reduced [NADPH--hemoprotein reductase] + O2 => 32-hydroxylanosterol + oxidized [NADPH--hemoprotein reductase] + H2O + H(+) [RHEA:75103]
  32-hydroxylanosterol + reduced [NADPH--hemoprotein reductase] + O2 => 32-oxolanosterol + oxidized [NADPH--hemoprotein reductase] + 2 H2O + H(+) [RHEA:75107]
  32-oxolanosterol + reduced [NADPH--hemoprotein reductase] + O2 => 4,4-dimethyl-5alpha-cholesta-8,14,24-trien-3beta-ol + formate + oxidized [NADPH--hemoprotein reductase] + H2O + 2 H(+) [RHEA:75111]
  eburicol + 3 reduced [NADPH--hemoprotein reductase] + 3 O2 => 14-demethyleburicol + formate + 3 oxidized [NADPH--hemoprotein reductase] + 4 H2O + 4 H(+) [RHEA:75439]
  eburicol + reduced [NADPH--hemoprotein reductase] + O2 => 32-hydroxyeburicol + oxidized [NADPH--hemoprotein reductase] + H2O + H(+) [RHEA:75427]
  32-hydroxyeburicol + reduced [NADPH--hemoprotein reductase] + O2 => 32-oxoeburicol + oxidized [NADPH--hemoprotein reductase] + 2 H2O + H(+) [RHEA:75431]
  32-oxoeburicol + reduced [NADPH--hemoprotein reductase] + O2 => 14-demethyleburicol + formate + oxidized [NADPH--hemoprotein reductase] + H2O + 2 H(+) [RHEA:75435]
  Cofactors: heme
  Location: Endoplasmic reticulum. Membrane; Single-pass membrane protein
  Evidence for the pathway: experimental (PMID:27585850)
Member: C-8 sterol isomerase erg2, gene erg2, UniProt P87113, EC 5.-.-.-
  fecosterol => episterol [RHEA:33435] PMID:18310029
  Location: Endoplasmic reticulum membrane; Single-pass membrane protein
  Evidence for the pathway: experimental (PMID:18310029)
Member: Delta(14)-sterol reductase erg24, gene erg24, UniProt Q09195, EC 1.3.1.70
  4,4-dimethyl-5alpha-cholesta-8,14,24-trien-3beta-ol + NADPH + H(+) => 4,4-dimethyl-5alpha-cholesta-8,24-dien-3beta-ol + NADP(+) [RHEA:18561]
  Location: Endoplasmic reticulum membrane; Multi-pass membrane protein
  Evidence for the pathway: by similarity
Member: C-4 methylsterol oxidase erg25, gene erg25, UniProt Q9UUH4, EC 1.14.18.-
  4,4-dimethyl-5alpha-cholesta-8,24-dien-3beta-ol + 6 Fe(II)-[cytochrome b5] + 3 O2 + 5 H(+) => 4beta-methylzymosterol-4alpha-carboxylate + 6 Fe(III)-[cytochrome b5] + 4 H2O [RHEA:55244]
  4alpha-methylzymosterol + 6 Fe(II)-[cytochrome b5] + 3 O2 + 5 H(+) => 4alpha-carboxyzymosterol + 6 Fe(III)-[cytochrome b5] + 4 H2O [RHEA:47056]
  Cofactors: Fe cation
  Location: Endoplasmic reticulum membrane; Single-pass membrane protein
  Function: C-4 methylsterol oxidase; part of the third module of ergosterol biosynthesis pathway that includes by the late steps of the pathway (PubMed:15797383). Erg25 is a catalytic component of the C-4 demethylation complex that catalyzes the three-step monooxygenation required for the demethylation of 4,4-dimethyl and 4alpha-methylsterols (By similarity). The third module or late pathway involves the ergosterol synthesis itself through consecutive reactions that mainly occur in the endoplasmic reticulum (ER) membrane. Firstly, the squalene synthase erg9 catalyzes the condensation of 2 farnesyl pyrophosphate moieties to form squalene, which is the precursor of all steroids. Secondly, squalene is converted into lanosterol by the consecutive action of the squalene epoxidase erg1 and the lanosterol synthase erg7. The lanosterol 14-alpha-demethylase erg11/cyp1 catalyzes C14-demethylation of lanosterol to produce 4,4'-dimethyl cholesta-8,14,24-triene-3-beta-ol. In the next steps, a complex process involving various demethylation, reduction and desaturation reactions catalyzed by the C-14 reductase erg24 and the C-4 demethylation complex erg25-erg26-erg27 leads to the production of zymosterol. Erg28 likely functions in the C-4 demethylation complex reaction by tethering erg26 and Erg27 to the endoplasmic reticulum or to facilitate interaction between these proteins. Then, the sterol 24-C-methyltransferase erg6 catalyzes the methyl transfer from S-adenosyl-methionine to the C-24 of zymosterol to form fecosterol. The C-8 sterol isomerase erg2 catalyzes the reaction which results in unsaturation at C-7 in the B ring of sterols and thus converts fecosterol to episterol. The sterol-C5-desaturases erg31 and erg32 then catalyze the introduction of a C-5 double bond in the B ring to produce 5-dehydroepisterol. The C-22 sterol desaturase erg5 further converts 5-dehydroepisterol into ergosta-5,7,22,24(28)-tetraen-3beta-ol by forming the C-22(23) double bond in the sterol side chain. Finally, ergosta-5,7,22,24(28)-tetraen-3beta-ol is substrate of the C-24(28) sterol reductase erg4 to produce ergosterol (Probable) (PubMed:18310029). In the genus Schizosaccharomyces, a second route exists between lanosterol and fecosterol, via the methylation of lanosterol to eburicol by erg6, followed by C14-demethylation by erg11/cyp1 and C4-demethylation by the demethylation complex erg25-erg26-erg27 (Probable) (PubMed:8586261).
  Evidence for the pathway: by similarity
Member: Sterol-4-alpha-carboxylate 3-dehydrogenase erg26, decarboxylating, gene erg26, UniProt O43050, EC 1.1.1.170
  4beta-methylzymosterol-4alpha-carboxylate + NADP(+) => 3-dehydro-4-methylzymosterol + CO2 + NADPH [RHEA:33447]
  Location: Endoplasmic reticulum membrane; Peripheral membrane protein
  Evidence for the pathway: by similarity
Member: 3-keto-steroid reductase erg27, gene erg27, UniProt O74732, EC 1.1.1.270
  3-dehydro-4alpha-methylzymosterol + NADPH + H(+) => 4alpha-methylzymosterol + NADP(+) [RHEA:36379]
  Function: 3-keto-steroid reductase; part of the third module of ergosterol biosynthesis pathway that includes by the late steps of the pathway (By similarity). Erg27 is a catalytic component of the C-4 demethylation complex that catalyze the reduction of the keto group on the C-3 (By similarity). The third module or late pathway involves the ergosterol synthesis itself through consecutive reactions that mainly occur in the endoplasmic reticulum (ER) membrane. Firstly, the squalene synthase erg9 catalyzes the condensation of 2 farnesyl pyrophosphate moieties to form squalene, which is the precursor of all steroids. Secondly, squalene is converted into lanosterol by the consecutive action of the squalene epoxidase erg1 and the lanosterol synthase erg7. The lanosterol 14-alpha-demethylase erg11/cyp1 catalyzes C14-demethylation of lanosterol to produce 4,4'-dimethyl cholesta-8,14,24-triene-3-beta-ol. In the next steps, a complex process involving various demethylation, reduction and desaturation reactions catalyzed by the C-14 reductase erg24 and the C-4 demethylation complex erg25-erg26-erg27 leads to the production of zymosterol. Erg28 likely functions in the C-4 demethylation complex reaction by tethering erg26 and Erg27 to the endoplasmic reticulum or to facilitate interaction between these proteins. Then, the sterol 24-C-methyltransferase erg6 catalyzes the methyl transfer from S-adenosyl-methionine to the C-24 of zymosterol to form fecosterol. The C-8 sterol isomerase erg2 catalyzes the reaction which results in unsaturation at C-7 in the B ring of sterols and thus converts fecosterol to episterol. The sterol-C5-desaturases erg31 and erg32 then catalyze the introduction of a C-5 double bond in the B ring to produce 5-dehydroepisterol. The C-22 sterol desaturase erg5 further converts 5-dehydroepisterol into ergosta-5,7,22,24(28)-tetraen-3beta-ol by forming the C-22(23) double bond in the sterol side chain. Finally, ergosta-5,7,22,24(28)-tetraen-3beta-ol is substrate of the C-24(28) sterol reductase erg4 to produce ergosterol (Probable) (PubMed:18310029). In the genus Schizosaccharomyces, a second route exists between lanosterol and fecosterol, via the methylation of lanosterol to eburicol by erg6, followed by C14-demethylation by erg11/cyp1 and C4-demethylation by the demethylation complex erg25-erg26-erg27 (Probable) (PubMed:8586261).
  Evidence for the pathway: by similarity
Member: Ergosterol biosynthetic protein 28, gene erg28, UniProt O74820
  Location: Endoplasmic reticulum membrane; Multi-pass membrane protein
  Function: Part of the third module of ergosterol biosynthesis pathway that includes by the late steps of the pathway (PubMed:11160377). Erg28 has a role as a scaffold to help anchor the catalytic components of the C-4 demethylation complex erg25, erg26 and erg27 to the endoplasmic reticulum (PubMed:11160377). The third module or late pathway involves the ergosterol synthesis itself through consecutive reactions that mainly occur in the endoplasmic reticulum (ER) membrane. Firstly, the squalene synthase erg9 catalyzes the condensation of 2 farnesyl pyrophosphate moieties to form squalene, which is the precursor of all steroids. Secondly, squalene is converted into lanosterol by the consecutive action of the squalene epoxidase erg1 and the lanosterol synthase erg7. The lanosterol 14-alpha-demethylase erg11/cyp1 catalyzes C14-demethylation of lanosterol to produce 4,4'-dimethyl cholesta-8,14,24-triene-3-beta-ol. In the next steps, a complex process involving various demethylation, reduction and desaturation reactions catalyzed by the C-14 reductase erg24 and the C-4 demethylation complex erg25-erg26-erg27 leads to the production of zymosterol. Erg28 likely functions in the C-4 demethylation complex reaction by tethering erg26 and Erg27 to the endoplasmic reticulum or to facilitate interaction between these proteins. Then, the sterol 24-C-methyltransferase erg6 catalyzes the methyl transfer from S-adenosyl-methionine to the C-24 of zymosterol to form fecosterol. The C-8 sterol isomerase erg2 catalyzes the reaction which results in unsaturation at C-7 in the B ring of sterols and thus converts fecosterol to episterol. The sterol-C5-desaturases erg31 and erg32 then catalyze the introduction of a C-5 double bond in the B ring to produce 5-dehydroepisterol. The C-22 sterol desaturase erg5 further converts 5-dehydroepisterol into ergosta-5,7,22,24(28)-tetraen-3beta-ol by forming the C-22(23) double bond in the sterol side chain. Finally, ergosta-5,7,22,24(28)-tetraen-3beta-ol is substrate of the C-24(28) sterol reductase erg4 to produce ergosterol (Probable) (PubMed:18310029). In the genus Schizosaccharomyces, a second route exists between lanosterol and fecosterol, via the methylation of lanosterol to eburicol by erg6, followed by C14-demethylation by erg11/cyp1 and C4-demethylation by the demethylation complex erg25-erg26-erg27 (Probable) (PubMed:8586261).
  Function: Extends the chronological lifespan when overexpressed.
  Evidence for the pathway: curator inference (PMID:11160377)
Member: Delta(7)-sterol 5(6)-desaturase erg31, gene erg31, UniProt O94457, EC 1.14.19.20
  episterol + 2 Fe(II)-[cytochrome b5] + O2 + 2 H(+) => 5-dehydroepisterol + 2 Fe(III)-[cytochrome b5] + 2 H2O [RHEA:46560] PMID:18310029
  Cofactors: Fe cation
  Location: Endoplasmic reticulum membrane; Multi-pass membrane protein
  Evidence for the pathway: experimental (PMID:18310029)
Member: Delta(7)-sterol 5(6)-desaturase erg32, gene erg32, UniProt O13666, EC 1.14.19.20
  episterol + 2 Fe(II)-[cytochrome b5] + O2 + 2 H(+) => 5-dehydroepisterol + 2 Fe(III)-[cytochrome b5] + 2 H2O [RHEA:46560]
  Cofactors: Fe cation
  Location: Endoplasmic reticulum membrane; Multi-pass membrane protein. Golgi apparatus membrane; Multi-pass membrane protein
  Evidence for the pathway: experimental (PMID:18310029)
Member: C-22 sterol desaturase ERG5, gene erg5, UniProt O13820, EC 1.14.19.41
  5-dehydroepisterol + NADPH + O2 + H(+) => ergosta-5,7,22,24(28)-tetraen-3beta-ol + NADP(+) + 2 H2O [RHEA:33467] PMID:18310029
  Cofactors: heme
  Evidence for the pathway: experimental (PMID:18310029)
Member: Sterol 24-C-methyltransferase erg6, gene erg6, UniProt O14321, EC 2.1.1.-, 2.1.1.41
  zymosterol + S-adenosyl-L-methionine => fecosterol + S-adenosyl-L-homocysteine + H(+) [RHEA:21128] PMID:18310029
  lanosterol + S-adenosyl-L-methionine => eburicol + S-adenosyl-L-homocysteine + H(+) [RHEA:52652] PMID:8586261
  Location: Nucleus. Endoplasmic reticulum
  Function: Sterol 24-C-methyltransferase; part of the third module of ergosterol biosynthesis pathway that includes by the late steps of the pathway (PubMed:18310029). Erg6 catalyzes the methyl transfer from S-adenosyl-methionine to the C-24 of zymosterol to form fecosterol (PubMed:18310029). The third module or late pathway involves the ergosterol synthesis itself through consecutive reactions that mainly occur in the endoplasmic reticulum (ER) membrane. Firstly, the squalene synthase erg9 catalyzes the condensation of 2 farnesyl pyrophosphate moieties to form squalene, which is the precursor of all steroids. Secondly, squalene is converted into lanosterol by the consecutive action of the squalene epoxidase erg1 and the lanosterol synthase erg7. The lanosterol 14-alpha-demethylase erg11/cyp1 catalyzes C14-demethylation of lanosterol to produce 4,4'-dimethyl cholesta-8,14,24-triene-3-beta-ol. In the next steps, a complex process involving various demethylation, reduction and desaturation reactions catalyzed by the C-14 reductase erg24 and the C-4 demethylation complex erg25-erg26-erg27 leads to the production of zymosterol. Erg28 likely functions in the C-4 demethylation complex reaction by tethering erg26 and Erg27 to the endoplasmic reticulum or to facilitate interaction between these proteins. Then, the sterol 24-C-methyltransferase erg6 catalyzes the methyl transfer from S-adenosyl-methionine to the C-24 of zymosterol to form fecosterol. The C-8 sterol isomerase erg2 catalyzes the reaction which results in unsaturation at C-7 in the B ring of sterols and thus converts fecosterol to episterol. The sterol-C5-desaturases erg31 and erg32 then catalyze the introduction of a C-5 double bond in the B ring to produce 5-dehydroepisterol. The C-22 sterol desaturase erg5 further converts 5-dehydroepisterol into ergosta-5,7,22,24(28)-tetraen-3beta-ol by forming the C-22(23) double bond in the sterol side chain. Finally, ergosta-5,7,22,24(28)-tetraen-3beta-ol is substrate of the C-24(28) sterol reductase erg4 to produce ergosterol (Probable) (PubMed:18310029). In the genus Schizosaccharomyces, a second route exists between lanosterol and fecosterol, via the methylation of lanosterol to eburicol by erg6, followed by C14-demethylation by erg11/cyp1 and C4-demethylation by the demethylation complex erg25-erg26-erg27 (Probable) (PubMed:8586261).
  Evidence for the pathway: experimental (PMID:18310029)
Member: Lanosterol synthase erg7, gene erg7, UniProt Q10231, EC 5.4.99.7
  (S)-2,3-epoxysqualene => lanosterol [RHEA:14621] PMID:8604986
  Location: Lipid droplet. Endoplasmic reticulum membrane; Peripheral membrane protein
  Evidence for the pathway: experimental (PMID:8604986)
Member: Squalene synthase, gene erg9, UniProt P36596, EC 2.5.1.21
  2 (2E,6E)-farnesyl diphosphate + NADPH + H(+) => squalene + 2 diphosphate + NADP(+) [RHEA:32295] PMID:8474436
  2 (2E,6E)-farnesyl diphosphate + NADH + H(+) => squalene + 2 diphosphate + NAD(+) [RHEA:32299] PMID:8474436
  Cofactors: Mg(2+)
  Location: Endoplasmic reticulum membrane; Single-pass membrane protein
  Evidence for the pathway: experimental (PMID:8474436)
Member: Delta(24(24(1)))-sterol reductase, gene sts1, UniProt P36209, EC 1.3.1.71
  ergosta-5,7,22,24(28)-tetraen-3beta-ol + NADPH + H(+) => ergosterol + NADP(+) [RHEA:18501] PMID:8125337
  Location: Endoplasmic reticulum membrane; Multi-pass membrane protein
  Evidence for the pathway: experimental (PMID:18310029)

Pathway: ergosterol biosynthesis (steroid metabolism) in Schizosaccharomyces pombe (strain 972 / ATCC 24843) (Fission yeast).
